N,N'-diacetylchitobiose + O2 = N,N'-diacetylchitobiono-1,5-lactone + H2O2
Rhea reaction RHEA:59544

Left side:
- N,N'-diacetylchitobiose: CHEBI:28681; formula C16H28N2O11, charge 0; SMILES CC(=O)N[C@H]1[C@H](O[C@H]2[C@H](O)[C@@H](NC(C)=O)C(O)O[C@@H]2CO)O[C@H](CO)[C@@H](O)[C@@H]1O
- O2 [dioxygen]: CHEBI:15379; formula O2, charge 0; SMILES O=O
Right side:
- N,N'-diacetylchitobiono-1,5-lactone: CHEBI:143145; formula C16H26N2O11, charge 0; SMILES CC(=O)N[C@H]1[C@H](O[C@H]2[C@H](O)[C@@H](NC(C)=O)C(=O)O[C@@H]2CO)O[C@H](CO)[C@@H](O)[C@@H]1O
- H2O2 [hydrogen peroxide]: CHEBI:16240; formula H2O2, charge 0; SMILES OO
Reaction SMILES (left to right): CC(=O)N[C@H]1[C@H](O[C@H]2[C@H](O)[C@@H](NC(C)=O)C(O)O[C@@H]2CO)O[C@H](CO)[C@@H](O)[C@@H]1O.O=O>>CC(=O)N[C@H]1[C@H](O[C@H]2[C@H](O)[C@@H](NC(C)=O)C(=O)O[C@@H]2CO)O[C@H](CO)[C@@H](O)[C@@H]1O.[H]OO[H]
Status: approved, chemically balanced.

Enzymes curated in Swiss-Prot (1 proteins, 1 organisms):
- Gibberella zeae (strain ATCC MYA-4620 / CBS 123657 / FGSC 9075 / NRRL 31084 / PH-1) (Wheat head blight fungus) (Fusarium graminearum): chitO, Chitooligosaccharide oxidase (I1S2K2; experimental; PMID:17900572)

Literature: PMID:17900572
